Selenoamino Acid Metabolism (SMP0000029, PW000007)

Organism: Homo sapiens
Category: Metabolite Pathway / Metabolic

Summary:
Phospholipids are membrane components in P. aeruginosa. The major phospholipids of P. aeruginosa are phosphatidylethanolamine, phosphatidylglycerol, and cardiolipin. All phospholipids contain sn-glycerol-3-phosphate esterified with fatty acids at the sn-1 and sn-2 positions. The reaction starts from a glycerone phosphate (dihydroxyacetone phosphate) produced in glycolysis. The glycerone phosphate is transformed into an sn-glycerol 3-phosphate (glycerol 3 phosphate) by NADPH-driven glycerol-3-phosphate dehydrogenase. sn-Glycerol 3-phosphate is transformed to a 1-acyl-sn-glycerol 3-phosphate (lysophosphatidic acid). This can be achieved by an sn-glycerol-3-phosphate acyltransferase that interacts either with a long-chain acyl-CoA or with an acyl-[acp]. The 1-acyl-sn-glycerol 3-phosphate is transformed into a 1,2-diacyl-sn-glycerol 3-phosphate (phosphatidic acid) through a 1-acylglycerol-3-phosphate O-acyltransferase. This compound is then converted into a CPD-diacylglycerol through a CTP phosphatidate cytididyltransferase. CPD-diacylglycerol can be transformed either into an L-1-phosphatidylserine or an L-1-phosphatidylglycerol-phosphate through a phosphatidylserine synthase or a phosphatidylglycerophosphate synthase, respectively. The L-1-phosphatidylserine transforms into L-1-phosphatidylethanolamine through a phosphatidylserine decarboxylase. On the other hand, L-1-phosphatidylglycerol-phosphate gets transformed into an L-1-phosphatidyl-glycerol through a phosphatidylglycerophosphatase. These 2 products combine to produce a cardiolipin and an ethanolamine. The L-1 phosphatidyl-glycerol can also interact with cardiolipin synthase resulting in a glycerol and a cardiolipin.

Steps:
1. Transport: Selenite [Cytoplasm] => Selenite [Extracellular Space]; transporter: Zinc transporter ZIP8 (SLC39A8)
2. Selenite => Selenic acid; spontaneous; in Cytoplasm
3. Selenic acid + Adenosine triphosphate => Adenylylselenate + Pyrophosphate; catalysed by Bifunctional 3'-phosphoadenosine 5'-phosphosulfate synthase 1 (PAPSS1); in Cytoplasm
4. Adenosine triphosphate + Adenylylselenate => 3-Phosphoadenylylselenate + Adenosine diphosphate; catalysed by Bifunctional 3'-phosphoadenosine 5'-phosphosulfate synthase 1 (PAPSS1); in Cytoplasm
5. Transport: Se-Methylselenocysteine [Cytoplasm] => Se-Methylselenocysteine [Extracellular Space]
6. Se-Methylselenocysteine => γ-Glutamyl-Se-methylselenocysteine; catalysed by Gamma-glutamyltranspeptidase 1 (GGT1); in Cell Membrane
7. Transport: Selenocysteine [Cytoplasm] => Selenocysteine [Extracellular Space]
8. Selenocysteine => Selenocystine; spontaneous; in Cytoplasm
9. Selenocysteine => L-Alanine + Hydrogen selenide; catalysed by Selenocysteine lyase (SCLY); EC 4.4.1.16; in Cytoplasm
10. Water + Adenosine triphosphate + Hydrogen selenide <=> Adenosine monophosphate + Phosphoroselenoic acid + Phosphoric acid; catalysed by Selenide, water dikinase 2 (SEPHS2); EC 2.7.9.3; in Cytoplasm
11. Selenohomocysteine => Selenomethionine; spontaneous; in Cytosol
12. Selenomethionine + Water + Adenosine triphosphate => Se-Adenosylselenomethionine + Phosphoric acid + Pyrophosphate; catalysed by S-adenosylmethionine synthase (MAT2B, MAT2A); EC 2.5.1.6; in Cytoplasm
13. Se-Adenosylselenomethionine + R => CH3-R + Se-Adenosylselenohomocysteine; catalysed by Methyltransferase-like protein 6 (METTL6); EC 2.1.1.-; in Cytoplasm
14. Se-Adenosylselenohomocysteine + Water => Selenohomocysteine + Adenosine; catalysed by Adenosylhomocysteinase (AHCY); EC 3.3.1.1; in Cytoplasm
15. Selenohomocysteine + L-Serine => Water + Selenocystathionine; catalysed by Cystathionine beta-synthase (CBS); EC 4.2.1.22; in Cytoplasm
16. Water + Selenocystathionine => Selenocysteine + 2-Ketobutyric acid + Ammonia; catalysed by Cystathionine gamma-lyase (CTH); EC 4.4.1.1; in Cytoplasm
17. Selenomethionine + Adenosine triphosphate + tRNA(Met) => Selenomethionyl-tRNA(Met) + Adenosine monophosphate + Pyrophosphate; catalysed by Methionine--tRNA ligase, cytoplasmic (MARS1); EC 6.1.1.10; in Cytoplasm

Linked pathways:
Glutamate Metabolism (SMP0000072) via L-Alanine; D-Arginine and D-Ornithine Metabolism (SMP0000036) via L-Alanine; Alanine Metabolism (SMP0000055) via L-Alanine; Aspartate Metabolism (SMP0000067) via L-Alanine; Internal digestion and absorption

Proteins:
S-adenosylmethionine synthase isoform type-2 (MAT2A, P31153); Methionine--tRNA ligase, cytoplasmic (MARS1, P56192); Bifunctional 3'-phosphoadenosine 5'-phosphosulfate synthase 1 (PAPSS1, O43252); Gamma-glutamyltranspeptidase 1 (GGT1, P19440); Adenosylhomocysteinase (AHCY, P23526); Selenide, water dikinase 2 (SEPHS2, Q99611); Cystathionine gamma-lyase (CTH, P32929); Selenocysteine lyase (SCLY, Q96I15); Cystathionine beta-synthase (CBS, P35520); Methionine adenosyltransferase 2 subunit beta (MAT2B, Q9NZL9); Zinc transporter ZIP8 (SLC39A8, Q9C0K1); Methyltransferase-like protein 6 (METTL6, Q8TCB7)

Metabolites:
2-Ketobutyric acid; 3-Phosphoadenylylselenate; Adenosine; Adenosine diphosphate; Adenosine monophosphate; Adenosine triphosphate; Adenylylselenate; Ammonia; CH3-R; Hydrogen selenide; L-Alanine; L-Serine; Phosphoric acid; Phosphoroselenoic acid; Pyrophosphate; R; Se-Adenosylselenohomocysteine; Se-Adenosylselenomethionine; Se-Methylselenocysteine; Selenic acid; Selenite; Selenocystathionine; Selenocysteine; Selenocystine; Selenohomocysteine; Selenomethionine; Water; γ-Glutamyl-Se-methylselenocysteine

References:
PMID 28574376, PMID 27166256, PMID 10692412, PMID 15815621, PMID 15489334, PMID 7588067, PMID 8986768